EC 2.3.1.196: benzyl alcohol O-benzoyltransferase (BRENDA)
Reaction: benzoyl-CoA + benzyl alcohol = CoA + benzyl benzoate
Class: Transferases > Acyltransferases > Transferring groups other than aminoacyl groups
Synonyms: ACT47, ACT49, BEBT, BEBT1, benzoyl CoA:benzyl alcohol/phenylethanol benzoyltransferase, benzoyl-CoA: salicyl alcohol O-benzoyltransferase, benzoyl-CoA:benzyl alcohol benzoyl transferase, benzoyl-CoA:benzyl alcohol/phenylethanol benzoyltransferase, benzoyl-coenzyme A:benzyl alcohol benzoyl transferase, BPBT, HSR201, PhBPBT, SABT
MetaCyc pathways: benzoate biosynthesis I (CoA-dependent, beta-oxidative); salicortin biosynthesis; volatile benzenoid biosynthesis I (ester formation); volatile esters biosynthesis (during fruit ripening)

Dexter, R.J.; Verdonk, J.C.; Underwood, B.A.; Shibuya, K.; Schmelz, E.A.; Clark, D.G. Tissue-specific PhBPBT expression is differentially regulated in response to endogenous ethylene (2008), J. Exp. Bot., 59, 609-618.
Organisms: Petunia x hybrida
Protein: cv. Mitchell Diploid
Natural substrates and products: benzoyl-CoA + 2-phenylethanol -> 2-phenylethyl benzoate + CoA (PhBPBT is responsible for the biosynthesis of both benzyl benzoate and 2-phenylethyl benzoate from benzyl alcohol and phenylethanol, respectively); benzoyl-CoA + benzyl alcohol -> benzyl benzoate + CoA (PhBPBT is responsible for the biosynthesis of both benzyl benzoate and 2-phenylethyl benzoate from benzyl alcohol and phenylethanol, respectively)
Function: physiological function (it is hypothesized that PhBPBT and subsequent benzyl benzoate production is involved in defencerelated processes in the corolla prior to pollination in the ovary immediately following fertilization, and in vegetative tissue in response to wounding)
Expression: down-regulated (PhBPBT is regulated by both light and an endogenous circadian rhythm, while it is also differentially regulated in response to ethylene in a tissue-specific manner. 24 hours following pollination of flowers, expression of PhBPBT decreases in the corolla, while it increases in the ovary after 48 h. This is caused by ethylene that is emitted from the flower coinciding with fertilization as this is not observed in transgenic ethylene-insensitive plants (CaMV35S::etr1-1, 44568). Ethylene is also emitted from vegetative tissue of petunia following mechanical wounding, resulting in an increase in PhBPBT expression in the leaves where expression is normally below detection levels); up-regulated (PhBPBT is regulated by both light and an endogenous circadian rhythm, while it is also differentially regulated in response to ethylene in a tissue-specific manner. 24 hours following pollination of flowers, expression of PhBPBT decreases in the corolla, while it increases in the ovary after 48 h. This is caused by ethylene that is emitted from the flower coinciding with fertilization as this is not observed in transgenic ethylene-insensitive plants (CaMV35S::etr1-1, 44568). Ethylene is also emitted from vegetative tissue of petunia following mechanical wounding, resulting in an increase in PhBPBT expression in the leaves where expression is normally below detection levels)
Names used: benzoyl CoA:benzyl alcohol/phenylethanol benzoyltransferase; PhBPBT

Orlova, I.; Marshall-Colon, A.; Schnepp, J.; Wood, B.; Varbanova, M.; Fridman, E.; Blakeslee, J.J.; Peer, W.A., Murphy, A.S.; Rhodes, D.; Pichersky, E.; Dudareva, N. Reduction of benzenoid synthesis in petunia flowers reveals multiple pathways to benzoic acid and enhancement in auxin transport (2006), Plant Cell, 18, 3458-3475.
Organisms: Petunia x hybrida
Protein: cv. Mitchell
Natural substrates and products: benzoyl-CoA + benzyl alcohol -> benzyl benzoate + CoA
Function: malfunction (generation of transgenic petunia plants in which the expression of BPBT, the gene encoding the enzyme that uses benzoyl-CoA and benzyl alcohol to make benzyl benzoate, is reduced or eliminated. Elimination of benzyl benzoate formation decreases the endogenous pool of benzoic acid and methyl benzoate emission but increases emission of benzyl alcohol and benzaldehyde, confirming the contribution of benzyl benzoate to benzoic acid formation. Suppression of BPBT activity also affects the overall morphology of petunia plants, resulting in larger flowers and leaves, thicker stems, and longer internodes, which is consistent with the increased auxin transport in transgenic plants)
Source tissue: flower
Names used: BPBT

D'Auria, J.C.; Chen, F.; Pichersky, E. Characterization of an acyltransferase capable of synthesizing benzyl benzoate and other volatile esters in flowers and damaged leaves of Clarkia breweri (2002), Plant Physiol., 130, 466-476.
Organisms: Clarkia breweri, Nicotiana tabacum
Protein: Q8GT21 [Clarkia breweri]; HSR201 (Q8GT20) [Nicotiana tabacum]
Natural substrates and products: benzoyl-CoA + benzyl alcohol -> benzyl benzoate + CoA (the enzyme catalyzes the formation of benzyl benzoate, a minor constituent of the Clarkia breweri floral aroma) [Clarkia breweri]
Substrates and products: acetyl-CoA + benzyl alcohol -> benzyl acetate + CoA (the Km-value for acetyl-CoA (0.818 mM) strongly suggests that acetyl-CoA is not commonly used by BEBT as the acyl donor in vivo) [Clarkia breweri]; benzoyl-CoA + benzyl alcohol -> benzyl benzoate + CoA [Clarkia breweri, Nicotiana tabacum]; benzoyl-CoA + cinnamyl alcohol -> cinnamyl benzoate + CoA [Clarkia breweri]; cinnamoyl-CoA + benzyl alcohol -> ? + CoA (the Km-value for cinnamoyl-CoA (0.464 mM) strongly suggests that acetyl-CoA is not commonly used by BEBT as the acyl donor in vivo) [Clarkia breweri]; coumaroyl-CoA does not act as substrate [Clarkia breweri]; no activity with acetyl-CoA at concentrations below 1 mM [Nicotiana tabacum]
Inhibitors (-): Ca2+ (5 mM, strong inhibition) [Clarkia breweri]; Co2+ (5 mM, strong inhibition) [Clarkia breweri]; Cu2+ (5 mM, strong inhibition) [Clarkia breweri]; Mg2+ (5 mM, strong inhibition) [Clarkia breweri]; Zn2+ (5 mM, strong inhibition) [Clarkia breweri]
KM: 0.019 mM for benzyl alcohol (pH 7.7, 22°C, cosustrate: benzoyl-CoA) [Nicotiana tabacum]; 0.0205 mM for benzoyl-CoA (pH 7.7, 22°C, cosustrate: benzyl alcohol) [Clarkia breweri]; 0.035 mM for benzoyl-CoA (pH 7.7, 22°C, cosustrate: benzyl alcohol) [Nicotiana tabacum]; 0.0468 mM for benzyl alcohol (pH 7.7, 22°C, cosustrate: benzoyl-CoA) [Clarkia breweri]; 0.0978 mM for cinnamyl alcohol (pH 7.7, 22°C, cosustrate: benzoyl-CoA) [Clarkia breweri]; 0.464 mM for cinnamoyl-CoA (pH 7.7, 22°C, cosustrate: benzyl alcohol) [Clarkia breweri]; 0.818 mM for acetyl-CoA (pH 7.7, 22°C, cosustrate: benzyl alcohol) [Clarkia breweri]
kcat: 0.9 s-1 for cinnamoyl-CoA (pH 7.7, 22°C, cosustrate: benzyl alcohol) [Clarkia breweri]; 21.5 s-1 for acetyl-CoA (pH 7.7, 22°C, cosustrate: benzyl alcohol) [Clarkia breweri]; 47.2 s-1 for cinnamyl alcohol (pH 7.7, 22°C, cosustrate: benzoyl-CoA) [Clarkia breweri]; 85.2 s-1 for benzyl alcohol (pH 7.7, 22°C, cosustrate: benzoyl-CoA) [Clarkia breweri]; 124 s-1 for benzoyl-CoA (pH 7.7, 22°C, cosustrate: benzyl alcohol) [Clarkia breweri]
kcat/KM: 0.4 mM-1 s-1 for cinnamoyl-CoA (pH 7.7, 22°C, cosustrate: benzyl alcohol) [Clarkia breweri]; 2.5 mM-1 s-1 for benzoyl-CoA (pH 7.7, 22°C, cosustrate: benzyl alcohol) [Clarkia breweri]; 4 mM-1 s-1 for benzyl alcohol (pH 7.7, 22°C, cosustrate: benzoyl-CoA) [Clarkia breweri]; 4.6 mM-1 s-1 for cinnamyl alcohol (pH 7.7, 22°C, cosustrate: benzoyl-CoA) [Clarkia breweri]; 17.5 mM-1 s-1 for acetyl-CoA (pH 7.7, 22°C, cosustrate: benzyl alcohol) [Clarkia breweri]
Function: physiological function (the enzyme catalyzes the formation of benzyl benzoate, a minor constituent of the Clarkia breweri floral aroma) [Clarkia breweri]
Source tissue: flower (the BEBT gene is expressed in different parts of the flowers with maximal RNA transcript levels in the stigma) [Clarkia breweri]; leaf (induced upon wounding) [Nicotiana tabacum]; leaf (no expression in the leaves under normal conditions. BEBT expression is induced in damaged leaves, reaching a maximum 6 h after damage occurres) [Clarkia breweri]; petal (30% of the activity in stigma) [Clarkia breweri]; sepal (30% of the activity in stigma) [Clarkia breweri]; stamen (30% of the activity in stigma) [Clarkia breweri]; stigma (the BEBT gene is expressed in different parts of the flowers with maximal RNA transcript levels in the stigma) [Clarkia breweri]
Subunits: x * 51014, calculated from sequence [Nicotiana tabacum]; monomer (1 * 55000, SDS-PAGE) [Clarkia breweri]; monomer (1 * 50650, calculated from sequence) [Clarkia breweri]
Molecular weight: 47000-49500 Da (gel filtration) [Clarkia breweri]; 50650 Da (calculated from sequence) [Clarkia breweri]; 51010 Da (calculated from sequence) [Nicotiana tabacum]; 51014 Da (x * 51014, calculated from sequence) [Nicotiana tabacum]; 55000 Da (1 * 55000, SDS-PAGE) [Clarkia breweri]
pH optimum: 7.7 [Clarkia breweri]; 7.7 (assay at) [Nicotiana tabacum]
pH range: 6.5-9 (pH 6.5: 39% of maximal activity, pH 9.0: 69% of maximal activity) [Clarkia breweri]
Temperature optimum: 22 °C (assay at) [Clarkia breweri, Nicotiana tabacum]
Thermal stability: 30 °C (30 min, stable) [Clarkia breweri]; 37 °C (30 min, 20% loss of activity) [Clarkia breweri]; 50 °C (30 min, complete inactivation) [Clarkia breweri]
Cloning: expression in Escherichia coli [Clarkia breweri, Nicotiana tabacum]
Purification: complete, non-fusion BEBT enzyme from the crude Escherichia coli extract [Clarkia breweri]
Names used: BEBT [Clarkia breweri]; benzoyl-CoA:benzyl alcohol benzoyl transferase [Clarkia breweri]; benzoyl-coenzyme A:benzyl alcohol benzoyl transferase [Clarkia breweri]; HSR201 [Nicotiana tabacum]

Boatright, J.; Negre, F.; Chen, X.; Kish, C.M.; Wood, B.; Peel, G.; Orlova, I.; Gang, D.; Rhodes, D.; Dudareva, N. Understanding in vivo benzenoid metabolism in petunia petal tissue (2004), Plant Physiol., 135, 1993-2011.
Organisms: Petunia x hybrida
Protein: BEBT1 (Q6E593) (cv Mitchell)
Natural substrates and products: benzoyl-CoA + 2-phenylethanol -> 2-phenylethyl benzoate + CoA (the enzyme is most likely responsible for the formation of both 2-phenylethyl benzoate and benzyl benzoate in vivo); benzoyl-CoA + benzyl alcohol -> benzyl benzoate + CoA (the enzyme is most likely responsible for the formation of both 2-phenylethyl benzoate and benzyl benzoate in vivo)
Substrates and products: acetyl-CoA + benzyl alcohol -> benzyl acetate + CoA (turnover number for acetyl is 5-8% of that with benzoyl-CoA); benzoyl-CoA + 2-phenylethanol -> 2-phenylethyl benzoate + CoA; benzoyl-CoA + benzyl alcohol -> benzyl benzoate + CoA
KM: 0.029 mM for benzyl alcohol (pH 7.7, 22°C, cosubstrate: acetyl-CoA); 0.444 mM for benzyl alcohol (pH 7.7, 22°C, cosubstrate: benzyl alcohol); 0.682 mM for acetyl-CoA (pH 7.7, 22°C, cosubstrate: benzyl alcohol); 0.686 mM for 2-phenylethanol (pH 7.7, 22°C, cosubstrate: 2-phenylethanol); 0.875 mM for benzoyl-CoA (pH 7.7, 22°C, cosubstrate: 2-phenylethanol); 1.56 mM for benzoyl-CoA (pH 7.7, 22°C, cosubstrate: benzyl alcohol)
kcat: 1.61 s-1 for benzyl alcohol (pH 7.7, 22°C, cosubstrate: acetyl-CoA); 4.4 s-1 for acetyl-CoA (pH 7.7, 22°C, cosubstrate: benzyl alcohol); 35.8 s-1 for 2-phenylethanol (pH 7.7, 22°C, cosubstrate: 2-phenylethanol); 36.9 s-1 for benzyl alcohol (pH 7.7, 22°C, cosubstrate: benzyl alcohol); 57.1 s-1 for benzoyl-CoA (pH 7.7, 22°C, cosubstrate: benzyl alcohol); 81.3 s-1 for benzoyl-CoA (pH 7.7, 22°C, cosubstrate: 2-phenylethanol)
kcat/KM: 6.68 mM-1 s-1 for acetyl-CoA (pH 7.7, 22°C, cosubstrate: benzyl alcohol); 37.2 mM-1 s-1 for benzoyl-CoA (pH 7.7, 22°C, cosubstrate: benzyl alcohol); 52.8 mM-1 s-1 for 2-phenylethanol (pH 7.7, 22°C, cosubstrate: 2-phenylethanol); 56.8 mM-1 s-1 for benzyl alcohol (pH 7.7, 22°C, cosubstrate: acetyl-CoA); 83.1 mM-1 s-1 for benzyl alcohol (pH 7.7, 22°C, cosubstrate: benzyl alcohol); 92.2 mM-1 s-1 for benzoyl-CoA (pH 7.7, 22°C, cosubstrate: 2-phenylethanol)
Function: physiological function (the enzyme involved in benzenoid metabolism)
Source tissue: corolla (BPBT mRNA transcripts predominante in the limb of petunia corollas, the parts of the flower that are primarily responsible for scent production and emission in petunia. The steady-state BPBT mRNA level in corolla limbs is developmentally regulated, peaking 1 to 2 d after anthesis and changing rhythmically during a daily light/dark cycle closely correlating with the pattern of BPBT activity and benzylbenzoate accumulation)
Molecular weight: 51040 Da (calculated from sequence)
pH optimum: 7.7 (assay at)
Temperature optimum: 22 °C (assay at)
pI: 6.12 (calculated from sequence)
Cloning: expression in Escherichia coli
Names used: BEBT1; benzoyl-CoA:benzyl alcohol/phenylethanol benzoyltransferase; BPBT

Wang, J.; De Luca, V. The biosynthesis and regulation of biosynthesis of Concord grape fruit esters, including ’foxy’ methylanthranilate (2005), Plant J., 44, 606-619.
Organisms: Vitis labrusca
Protein: AMAT (Q3ZPN4)
Substrates and products: benzoyl-CoA + benzyl alcohol -> CoA + benzyl benzoate
Metals and ions: Ca2+ (the monovalent and divalent cations K+, Ca2+, Mg2+ and Mn2+ can increase enzyme activity by 50–70% at 5 mM); K+ (the monovalent and divalent cations K+, Ca2+, Mg2+ and Mn2+ can increase enzyme activity by 50–70% at 5 mM); Mg2+ (the monovalent and divalent cations K+, Ca2+, Mg2+ and Mn2+ can increase enzyme activity by 50–70% at 5 mM); Mn2+ (the monovalent and divalent cations K+, Ca2+, Mg2+ and Mn2+ can increase enzyme activity by 50–70% at 5 mM)
Inhibitors (-): Cu2+; Zn2+
KM: 0.00842 mM for benzoyl-CoA (pH 7.5, 20-22°C, cosubstrate: benzyl alcohol, recombinant enzyme); 0.0118 mM for benzoyl-CoA (pH 7.5, 20-22°C, cosubstrate: benzyl alcohol, native enzyme)
kcat: 0.045 s-1 for benzoyl-CoA (pH 7.5, 20-22°C, cosubstrate: benzyl alcohol, native enzyme); 0.045 s-1 for benzoyl-CoA (pH 7.5, 20-22°C, cosubstrate: benzyl alcohol, recombinant enzyme)
kcat/KM: 2.85 mM-1 s-1 for benzoyl-CoA (pH 7.5, 20-22°C, cosubstrate: benzyl alcohol, recombinant enzyme); 3.81 mM-1 s-1 for benzoyl-CoA (pH 7.5, 20-22°C, cosubstrate: benzyl alcohol, native enzyme)
Source tissue: berry (the majority of the enzyme in grape tissues is localized to the outer fruit mesocarp); mesocarp (the majority of the enzyme in grape tissues is localized to the outer fruit mesocarp)
Subunits: x * 50000, SDS-PAGE
Molecular weight: 50000 Da (x * 50000, SDS-PAGE)
pH optimum: 7.5 (assay at)
Temperature optimum: 20-22 °C (assay at)
pH stability: 7-9 (stable)
Thermal stability: 35 °C (30 min, stable); 45 °C (5 min, 80% loss of activity)
Cloning: expression in Escherichia coli

Chedgy, R.J.; Koellner, T.G.; Constabel, C.P. Functional characterization of two acyltransferases from Populus trichocarpa capable of synthesizing benzyl benzoate and salicyl benzoate, potential intermediates in salicinoid phenolic glycoside biosynthesis (2015), Phytochemistry, 113, 149-159.
Organisms: Populus trichocarpa
Protein: A0A0B4VSM7, POPTR_013G074500 (B9I6S9)
Substrates and products: acetyl-CoA + 3-hydroxybenzyl alcohol -> 3-hydroxybenzyl acetate + CoA (41% of the activity with benzoyl-CoA); acetyl-CoA + benzyl alcohol -> benzyl acetate + CoA (13% of the activity with benzoyl-CoA); acetyl-CoA + benzyl alcohol -> benzyl acetate + CoA (51% of the activity with benzoyl-CoA); acetyl-CoA + salicyl alcohol -> salicyl acetate + CoA (43.5% of the activity with benzoyl-CoA); benzoyl-CoA + 3-hydroxybenzyl alcohol -> 3-hydroxybenzyl benzoate + CoA (112% of the activity with benzyl alcohol); benzoyl-CoA + 3-hydroxybenzyl alcohol -> 3-hydroxybenzyl benzoate + CoA (97% of the activity with salicyl alcohol); benzoyl-CoA + benzyl alcohol -> benzyl benzoate + CoA; benzoyl-CoA + cinnamyl alcohol -> cinnamyl benzoate + CoA (44% of the activity with salicyl alcohol); benzoyl-CoA + coniferyl alcohol -> coniferyl benzoate + CoA (71% of the activity with salicyl alcohol); benzoyl-CoA + salicyl alcohol -> salicyl benzoate + CoA; cinnamoyl-CoA + 3-benzyl alcohol -> benzyl cinnamate + CoA (28.6% of the activity with benzoyl-CoA); cinnamoyl-CoA + salicyl alcohol -> salicyl cinnamoate + CoA (11.5% of the activity with benzoyl-CoA); no substrates: cinnamoyl-CoA, coumaroyl-CoA, or caffeoyl-CoA; no substrates: coumaroyl-CoA, or caffeoyl-CoA
KM: 0.044 mM for salicyl alcohol (cosubstrate benzoyl-CoA, pH 7.0, 30°C); 0.046 mM for benzoyl-CoA (cosubstrate salicyl alcohol, pH 7.0, 30°C); 0.052 mM for benzoyl-CoA (cosubstrate benzyl alcohol, pH 7.0, 30°C); 0.057 mM for 3-Hydroxybenzyl alcohol (cosubstrate benzoyl-CoA, pH 7.0, 30°C); 0.059 mM for benzyl alcohol (cosubstrate benzoyl-CoA, pH 7.0, 30°C); 0.063 mM for benzoyl-CoA (cosubstrate 3-hydroxybenzyl alcohol, pH 7.0, 30°C); 0.067 mM for 3-Hydroxybenzyl alcohol (cosubstrate benzoyl-CoA, pH 7.0, 30°C); 0.246 mM for acetyl-CoA (cosubstrate salicyl alcohol, pH 7.0, 30°C); 0.339 mM for salicyl alcohol (cosubstrate acetyl-CoA, pH 7.0, 30°C); 0.365 mM for acetyl-CoA (cosubstrate benzyl alcohol, pH 7.0, 30°C); 0.395 mM for benzyl alcohol (cosubstrate acetyl-CoA, pH 7.0, 30°C)
kcat: 0.32 s-1 for acetyl-CoA (cosubstrate benzyl alcohol, pH 7.0, 30°C); 0.35 s-1 for salicyl alcohol (cosubstrate acetyl-CoA, pH 7.0, 30°C); 0.4 s-1 for benzyl alcohol (cosubstrate acetyl-CoA, pH 7.0, 30°C); 0.43 s-1 for acetyl-CoA (cosubstrate salicyl alcohol, pH 7.0, 30°C); 1.42 s-1 for 3-Hydroxybenzyl alcohol (cosubstrate benzoyl-CoA, pH 7.0, 30°C); 1.72 s-1 for benzoyl-CoA (cosubstrate benzyl alcohol, pH 7.0, 30°C); 1.79 s-1 for benzyl alcohol (cosubstrate benzoyl-CoA, pH 7.0, 30°C); 1.97 s-1 for 3-Hydroxybenzyl alcohol (cosubstrate benzoyl-CoA, pH 7.0, 30°C); 2.01 s-1 for benzoyl-CoA (cosubstrate 3-hydroxybenzyl alcohol, pH 7.0, 30°C); 2.06 s-1 for salicyl alcohol (cosubstrate benzoyl-CoA, pH 7.0, 30°C); 2.06 s-1 for benzoyl-CoA (cosubstrate salicyl alcohol, pH 7.0, 30°C); 2.25 s-1 for benzoyl-CoA (cosubstrate 3-hydroxybenzyl alcohol, pH 7.0, 30°C)
kcat/KM: 0.9 mM-1 s-1 for acetyl-CoA (cosubstrate benzyl alcohol, pH 7.0, 30°C); 1 mM-1 s-1 for benzyl alcohol (cosubstrate acetyl-CoA, pH 7.0, 30°C); 1 mM-1 s-1 for salicyl alcohol (cosubstrate acetyl-CoA, pH 7.0, 30°C); 1.7 mM-1 s-1 for acetyl-CoA (cosubstrate salicyl alcohol, pH 7.0, 30°C); 30.4 mM-1 s-1 for benzyl alcohol (cosubstrate benzoyl-CoA, pH 7.0, 30°C); 30.4 mM-1 s-1 for 3-Hydroxybenzyl alcohol (cosubstrate benzoyl-CoA, pH 7.0, 30°C); 32.1 mM-1 s-1 for benzoyl-CoA (cosubstrate 3-hydroxybenzyl alcohol, pH 7.0, 30°C); 32.6 mM-1 s-1 for 3-Hydroxybenzyl alcohol (cosubstrate benzoyl-CoA, pH 7.0, 30°C); 33.2 mM-1 s-1 for benzoyl-CoA (cosubstrate benzyl alcohol, pH 7.0, 30°C); 35.5 mM-1 s-1 for benzoyl-CoA (cosubstrate 3-hydroxybenzyl alcohol, pH 7.0, 30°C); 45 mM-1 s-1 for benzoyl-CoA (cosubstrate salicyl alcohol, pH 7.0, 30°C); 46.6 mM-1 s-1 for salicyl alcohol (cosubstrate benzoyl-CoA, pH 7.0, 30°C)
Source tissue: leaf
Variants: H166A (HTMSD motif altered to ATMSD. 97% loss of activity)
Subunits: x * 51900, calculated and SDS-PAGE; x * 52600, calculated and SDS-PAGE
Molecular weight: 51900 Da (x * 51900, calculated and SDS-PAGE); 52600 Da (x * 52600, calculated and SDS-PAGE)
pH optimum: 6.5-7.5
pH range: 5.5-8.5 (at least 50% of maximum activity)
Cloning: expression in Escherichia coli
Names used: ACT47; ACT49; BEBT; benzoyl-CoA: salicyl alcohol O-benzoyltransferase; SABT

Park, S.B.; Kim, J.Y.; Han, J.Y.; Ahn, C.H.; Park, E.J.; Choi, Y.E. Exploring genes involved in benzoic acid biosynthesis in the Populus davidiana transcriptome and their transcriptional activity upon methyl jasmonate treatment (2017), J. Chem. Ecol., 43, 1097-1108 .
Organisms: Populus davidiana
Function: metabolism the enzyme is involved in benzenoid biosynthetic pathway
Organism: Populus davidiana A0A1Z1G6V7